MNXR150897: 3-O-phospho-polymannosyl GlcNAc-diphospho-ditrans,octacis-undecaprenol 3-phospho-methyltransferase

Reaction: S-adenosyl-L-homocysteine + Escherichia coli serotype O:9a O antigen = S-adenosyl-L-methionine + 3-O-phospho-alpha-D-Man-(1->2)-alpha-D-Man-(1->2)-alpha-D-Man-(1->3)-alpha-D-Man-(1->3)-[alpha-D-Man-(1->2)-alpha-D-Man-(1->2)-alpha-D-Man-(1->3)-alpha-D-Man-(1->3)]n-alpha-D-Man-(1->3)-alpha-D-Man-(1->3)-alpha-D-GlcNAc-PP-Und
Not balanced or not checked.
EC numbers: 2.1.1.294 (3-O-phospho-polymannosyl GlcNAc-diphospho-ditrans,octacis-undecaprenol 3-phospho-methyltransferase)

The same reaction in each source database:
- MetaCyc RXN-14705: S-adenosyl-L-methionine + 3-O-phospho-alpha-D-Man-(1->2)-alpha-D-Man-(1->2)-alpha-D-Man-(1->3)-alpha-D-Man-(1->3)-[alpha-D-Man-(1->2)-alpha-D-Man-(1->2)-alpha-D-Man-(1->3)-alpha-D-Man-(1->3)]n-alpha-D-Man-(1->3)-alpha-D-Man-(1->3)-alpha-D-GlcNAc-PP-Und => S-adenosyl-L-homocysteine + Escherichia coli serotype O:9a O antigen
- ModelSEED rxn44947: S-Adenosyl-L-methionine + 3-O-phospho-alpha-D-Man-(1->2)-alpha-D-Man-(1->2)-alpha-D-Man-(1->3)-alpha-D-Man-(1->3)-[alpha-D-Man-(1->2)-alpha-D-Man-(1->2)-alpha-D-Man-(1->3)-alpha-D-Man-(1->3)]n-alpha-D-Man-(1->3)-alpha-D-Man-(1->3)-alpha-D-GlcNAc-diphospho-ditrans,octacis-undecaprenol = S-Adenosyl-homocysteine + 3-O-methylphospho-alpha-D-Man-(1->2)-alpha-D-Man-(1->2)-alpha-D-Man-(1->3)-alpha-D-Man-(1->3)-[alpha-D-Man-(1->2)-alpha-D-Man-(1->2)-alpha-D-Man-(1->3)-alpha-D-Man-(1->3)]n-alpha-D-Man-(1->3)-alpha-D-Man-(1->3)-alpha-D-GlcNAc-diphospho-ditrans,octacis-undecaprenol
